Possible Homo sapiens genes, matched automatically to the figure's text: RHOA, GSK3B, PC, RHO, LPA, SRF, BACE1
Possible Mus musculus genes, matched automatically to the figure's text: Rhoa, pc, Rho, Srf, ras, Bace1

Caption: GPCR in Lysophosphatidic acid cycle. LPA production through LPC via autotaxin enzyme exerts its function through cell surface GPCR mainly G12/13, Gi/o, and Gαq protein-mediated signals. Amongst six different LPA, LPA1-2/4-6 exert their function through Gα12/13 and follows Rho-mediated cytoskeleton remodeling which assists cellular migration. LPA1-4/6 exert their function through Gi/o, which is responsible for activating PI3K and Ras-mediated MAPK signaling for cell survival and proliferation. Gαq protein-mediated signal activate the PLC pathway results in vascular remodeling on stimulation by LPA1-5. Defect in signaling through Gα12/13 in AD abnormally increases active GSK-3β, which increases phospho-Tau. Gi leads to dysregulation of BACE1, which impose abnormal Aβ and neurite retraction via p38 MAPK kinases
Paper: G-protein coupled receptor, PI3K and Rho signaling pathways regulate the cascades of Tau and amyloid-β in Alzheimer’s disease. Smita Eknath Desale, et al. Mol Biomed. 2021 Dec;2:17. PMC8607389, F5
Pathway figure: G-protein coupled receptor, PI3K and Rho signaling pathways regulate the cascades of Tau and amyloidB in Alzheimer’s disease
